CEP152
Organism: Homo sapiens
Identifier: O94986
Protein name: Centrosomal protein of 152 kDa

Regulation collected from pathway and interaction resources:
1. CDK5RAP2 (CDK5 regulatory subunit-associated protein 2) activates CEP152 [SIGNOR, Wang; PMID 26297806]
2. AR (Androgen receptor) regulates transcription of CEP152 [HTRIdb; PMID 20610535]
3. Binding partners, no direction known: CEP63 [HINT, Wang; PMID 26297806, 30858376, 33961781]; CPAP [DIP, Wang; PMID 20852615]; DYNLL1 [HINT, Wang; PMID 26496610, 33961781]; EPB41L3 [HPRD, SPIKE; PMID 12421765, 17145710]; PLK4 [DIP, HINT, IntAct, Wang; PMID 20852615, 21059844, 24997597, 26188084, 26496610]

Intercellular roles and location: intracellular